Relations of Homo sapiens ARRDC1-AS1 in Comparative Toxicogenomics Database, through Pathway Commons

ARRDC1-AS1 is affected by acrylamide [PMID 32763439]; atrazine [PMID 22378314]; cadmium atom [PMID 35301059]; diuron [PMID 35967413]; sunitinib [PMID 31533062]; valproic acid [PMID 29154799].